MIR548AR (Homo sapiens): relations recorded in Comparative Toxicogenomics Database

MIR548AR is affected by sodium arsenite [PMID 34032870].